NCAPG (Homo sapiens): relations recorded in PhosphoSitePlus

NCAPG has its phosphorylation controlled by CDK1 [PMID 9774278, 11136719, 17066080, 18977199, 19691289, 20068231 and 8 more]; CSNK2A1 [PMID 14607834, 17066080, 18669648, 19413330, 19651622, 20068231 and 22 more].